ATM-NBS1 complex

Organism: Homo sapiens

Subunits
Serine-protein kinase ATM (ATM, UniProt Q13315), EC 2.7.11.1. Serine/threonine protein kinase which activates checkpoint signaling upon double strand breaks (DSBs), apoptosis and genotoxic stresses such as ionizing ultraviolet A light (UVA), thereby acting as a DNA damage sensor. Recognizes the substrate consensus sequence [ST]-Q. Phosphorylates 'Ser-139' of histone variant H2AX/H2AFX at double strand breaks (DSBs), thereby regulating DNA damage response mechanism. Also plays a role in pre-B cell allelic exclusion, a process leading to expression of a single immunoglobulin heavy chain allele to enforce clonality and monospecific recognition by the B-cell antigen receptor (BCR) expressed on individual B-lymphocytes. After the introduction of DNA breaks by the RAG complex on one immunoglobulin allele, acts by mediating a repositioning of the second allele to pericentromeric heterochromatin, preventing accessibility to the RAG complex and recombination of the second allele. Also involved in signal transduction and cell cycle control. May function as a tumor suppressor. Necessary for activation of ABL1 and SAPK. Phosphorylates DYRK2, CHEK2, p53/TP53, FANCD2, NFKBIA, BRCA1, CTIP, nibrin (NBN), TERF1, RAD9 and DCLRE1C. May play a role in vesicle and/or protein transport. Could play a role in T-cell development, gonad and neurological function. Plays a role in replication-dependent histone mRNA degradation. Binds DNA ends. Phosphorylation of DYRK2 in nucleus in response to genotoxic stress prevents its MDM2-mediated ubiquitination and subsequent proteasome degradation. Phosphorylates ATF2 which stimulates its function in DNA damage response.
Nibrin (NBN, UniProt O60934). Component of the MRE11-RAD50-NBN (MRN complex) which plays a critical role in the cellular response to DNA damage and the maintenance of chromosome integrity. The complex is involved in double-strand break (DSB) repair, DNA recombination, maintenance of telomere integrity, cell cycle checkpoint control and meiosis. The complex possesses single-strand endonuclease activity and double-strand-specific 3'-5' exonuclease activity, which are provided by MRE11A. RAD50 may be required to bind DNA ends and hold them in close proximity. NBN modulate the DNA damage signal sensing by recruiting PI3/PI4-kinase family members ATM, ATR, and probably DNA-PKcs to the DNA damage sites and activating their functions. It can also recruit MRE11 and RAD50 to the proximity of DSBs by an interaction with the histone H2AX. NBN also functions in telomere length maintenance by generating the 3' overhang which serves as a primer for telomerase dependent telomere elongation. NBN is a major player in the control of intra-S-phase checkpoint and there is some evidence that NBN is involved in G1 and G2 checkpoints. The roles of NBS1/MRN encompass DNA damage sensor, signal transducer, and effector, which enable cells to maintain DNA integrity and genomic stability. Forms a complex with RBBP8 to link DNA double-strand break sensing to resection. Enhances AKT1 phosphorylation possibly by association with the mTORC2 complex.